Caption: Schematic illustration of the dendrimer-based nanoplatform for targeted delivery of DJ-1 siRNA to the ovarian cancer cells via LHRH receptor-mediated endocytosis and the role of siRNA-induced suppression of DJ-1 protein in the combinatorial treatment. siRNA-mediated knockdown prevents DJ-1 protein from (A) inhibiting the PTEN expression, thereby promoting phosphorylation of Akt and activating cell proliferation and migration; (B) suppressing p53 transcriptional activity, therefore inhibiting the apoptotic p53-Bax-caspase pathway and cell cycle arrest functionality; (C) protecting cancer cells from intrinsic oxidative stress and the consequent ROS-mediated apoptosis. DJ-1 facilitates GSH synthesis via upregulation of the rate-limiting enzyme glutamate cysteine ligase (GCL). In addition, DJ-1 stabilizes NRF2, which is responsible for both GSH recycling via modulating the activity of glutathione reductase (GR) and transcriptional activation of various antioxidant proteins.
Paper: Mechanistic Nanotherapeutic Approach Based on siRNA-Mediated DJ-1 Protein Suppression for Platinum-Resistant Ovarian Cancer. Canan Schumann, et al. Mol Pharm. ;13(6):2070-2083. PMC5332073, F1
Pathway figure: The dendrimer-based nanoplatform for targeted delivery of DJ-1 siRNA to the ovarian cancer cells via LHRH receptor-mediated endocytosis and the role of siRNA-induced suppression of DJ-1 protein in the combinatorial treatment
